MNXR132877: reaction in the MetaNetX namespace

Reaction: 2 L-glutamine (MNXM37) + 2 ATP (MNXM3) + cob(III)yrinic acid (MNXM736795) + 2 H2O (WATER) = 2 ADP (MNXM40333) + 2 glutamate (MNXM741172) + Cob(II)yrinate diamide (MNXM741311) + 2 phosphate (MNXM9)
Not balanced or not checked.
Compounds:
- L-glutamine (MNXM37; chebi:58359), C5H10N2O3, charge 0, SMILES NC(=O)CC[C@H]([NH3+])C(=O)[O-]
- ATP (MNXM3; chebi:30616), C10H12N5O13P3, charge -4, SMILES NC1=NC=NC2=C1N=CN2[C@@H]1O[C@H](COP(=O)([O-])OP(=O)([O-])OP(=O)([O-])[O-])[C@@H](O)[C@H]1O
- cob(III)yrinic acid (MNXM736795; chebi:33907), C45H59CoN4O14, charge 2, SMILES C/C1=C2/N([Co+2])[C@H]([C@H](CC(=O)O)[C@@]2(C)CCC(=O)O)[C@]2(C)N=C(/C(C)=C3\N=C(/C=C4\N=C1[C@@H](CCC(=O)O)C4(C)C)[C@@H](CCC(=O)O)[C@]3(C)CC(=O)O)[C@@H](CCC(=O)O)[C@]2(C)CC(=O)O
- H2O (WATER; mnx:WATER), H2O, charge 0, SMILES [H]O[H]
- ADP (MNXM40333; chebi:456216), C10H12N5O10P2, charge -3, SMILES NC1=NC=NC2=C1N=CN2[C@@H]1O[C@H](COP(=O)([O-])OP(=O)([O-])[O-])[C@@H](O)[C@H]1O
- glutamate (MNXM741172; chebi:14321), C5H8NO4, charge -1, SMILES [NH3+]C(CCC(=O)[O-])C(=O)[O-]
- Cob(II)yrinate diamide (MNXM741311; seedM:cpd03914), C45H55CoN6O12, charge -5, SMILES CC1=C2N3C(=C(CCC(=O)[O-])[C@]2(C)CC(N)=O)C=C2[N+]4=C(C(C)=C5N6[C@H]([C@H](CC(=O)[O-])[C@@]5(C)CCC(=O)[O-])[C@]5(C)[N+](=C1[C@@H](CCC(=O)[O-])[C@]5(C)CC(N)=O)[Co-2]364)[C@@H](CCC(=O)[O-])C2(C)C
- phosphate (MNXM9; chebi:43474), HO4P, charge -2, SMILES [H]OP(=O)([O-])[O-]
EC numbers: 6.3.1

The same reaction in each source database:
- SABIO-RK 6681: 2 ATP + 2 H2O + 2 Glutamine + Cobyrinate = 2 ADP + 2 Phosphate + 2 Glutamate + Cobyrinate a,c-diamide
